CTNND1 (catenin (cadherin-associated protein), delta 1)
Signalling relations curated in SPIKE. Organism: Homo sapiens.

- Upstream: CSNK1E activates (+) CTNND1 by phosphorylation [Casagolda 2010, PMID 20940130]
- Upstream: MET inhibits (-) CTNND1. Extracted automatically from Kegg XML filespath:hsa04520
- Upstream: PTPRM activates (+) CTNND1. Extracted automatically from Kegg XML filespath:hsa04520
- Upstream: PTPN6 activates (+) CTNND1. Extracted automatically from Kegg XML filespath:hsa04520
- Upstream: PTPRJ activates (+) CTNND1. Extracted automatically from Kegg XML filespath:hsa04520
- Upstream: FER inhibits (-) CTNND1. Extracted automatically from Kegg XML filespath:hsa04520
- Upstream: YES1 inhibits (-) CTNND1. Extracted automatically from Kegg XML filespath:hsa04520
- Upstream: FYN inhibits (-) CTNND1. Extracted automatically from Kegg XML filespath:hsa04520
- Upstream: ATR regulates (effect not stated) CTNND1 by phosphorylation. QIN [Mu 2007, PMID 17478428]
- Upstream: PTPN6 regulates (effect not stated) CTNND1 by dephosphorylation [Keilhack 2000, PMID 10835420]
- Upstream: ABL1 regulates (effect not stated) CTNND1 by phosphorylation [Lu 2002, PMID 11891774] [Colicelli 2010, PMID 20841568]
- Downstream: CTNND1 activates (+) CSNK1E by physical interaction [Casagolda 2010, PMID 20940130]
- Downstream: CTNND1 activates (+) CDH1. Extracted automatically from Kegg XML filespath:hsa04520
- Downstream: CTNND1 inhibits (-) RHOA. Extracted automatically from Kegg XML filespath:hsa04520
- Interacts with: CDH1 [PMID 20940130]; EGFR (Y2H) [PMID 17145710]